Look Who’s Talking: FGFs and BMPs in the Proepicardium
Look Who’s Talking: FGFs and BMPs in the Proepicardium. Eric C. Svensson. Circ Res. 2009 Aug 28;105(5):406-407. PMC2749257, Figure 1

Proepicardial cells, likely a heterogeneous population (as indicated by shading), differentiate down the cardiomyocyte lineage in response to BMP signaling or down a non-cardiomyocyte cardiac lineage in response to FGF signaling. Further, the FGF signaling pathway is dominant over the BMP pathway as FGF signaling through ERK can block BMP-induced cardiomyocyte differentiation.

Candidate Homo sapiens genes, from OCR of the figure and alias matching: FGF21, BMP3, GDF2, BMP10, FGF22, MAP2K1, GDF7, BMP8A, MAPK3, FGF23, GDF5, FGF20, BMP4, FGF16, BMP1, GDF1, MAPK1, SMAD5, SMAD1, FGF18, BMP2, SMAD9, BMP8B, SMAD4, FGF19, EIF2AK3, FGF12, FGF13, MAP2K2, GDF6, SMAD7, FGF4, BMP5, FGF14, FGF17, SMAD3, FGF9, BMP6, FGF3, BMP15, FGF10, FGF7, FGF5, FGF2, FGF8, FGF6, SMAD6, BMP7, FGF11, FGF1, SMAD2, GDF3
